R 59949
organism not stated, Comparative Toxicogenomics Database, MeSH C058544

Effects on cell and tissue processes:
- R 59949 results in decreased positive regulation of transcription from RNA polymerase II promoter in response to hypoxia (PMID 23043544)
- R 59949 results in decreased sphingosine-1-phosphate receptor signaling pathway (PMID 23043544)
